L-arginine degradation via ADI pathway in Escherichia coli O7:K1 (strain IAI39 / ExPEC)

Class: Amino-acid degradation

Sub-pathway: carbamoyl phosphate from L-arginine
Step 1 of 2: Arginine deiminase, gene arcA (ECIAI39_4725), UniProt B7NUG6, EC 3.5.3.6
  L-arginine + H2O = L-citrulline + NH4(+) [RHEA:19597]
  Location: Cytoplasm
  Evidence for the pathway: by sequence model
